A KEGG ortholog group

## Functional classification
KEGG Orthology (KO) > Brite Hierarchies > Protein families: signaling and cellular processes > Ion channels
Ion channels > Ligand-gated channels > Glutamate (ionotropic)

Name of this ortholog: glutamate receptor, ionotropic, plant
KEGG ortholog K05387
Symbol: GRIP

## Genes in model organisms
Arabidopsis thaliana (thale cress): GLR3.4, GLR3.3, GLR2, GLR2.3, GLR2.2, GLR2.9, GLR2.8, GLR2.7, GLR3.5, GLR5, GLR1.1, GLR1.4, GLR3.6, GLR2.4, GLUR2, GLR2.6, GLR2.5, GLR2.1, ATGLR1.2, GLR1.3
Oryza sativa japonica (Japanese rice): 107275670, 107275786, 107275886, 107276835, GLR3.1, 4328089, 4330959, 4340356, 4340363, 4341854, 4342180, 4343413, 4347119, 4347123, 4347125

## Cross-references
GO: 0004970 0005234
TC: 1.A.10.1.7 1.A.10.1.10 1.A.10.1.18

## References
Chiu JC et al. Phylogenetic and expression analysis of the glutamate-receptor-like gene family in Arabidopsis thaliana. Mol Biol Evol 19:1066-82 (2002) doi:10.1093/oxfordjournals.molbev.a004165
